Arpc5
Organism: Mus musculus
Protein name: Actin-related protein 2/3 complex subunit 5

Receptors in cell-cell communication lists:
- Adrb2 (Beta-2 adrenergic receptor): listed by LIANA mouse consensus, OmniPath ligrecextra; PMID 32196115
- Ldlr (Low-density lipoprotein receptor): listed by LIANA mouse consensus, OmniPath ligrecextra; PMID 32196115
- Lrp2 (Low-density lipoprotein receptor-related protein 2): listed by LIANA mouse consensus